Notopterygium rhizome (JP18)
KEGG drug D06707

## Properties
  Source: Notopterygium incisum, Notopterygium forbesii
  Component: Notopterol, Isoimperatorin, Bergapten, Cnidilin, Nodakenin, Bergaptol, Falcarindiol, (Ferulic acid | Nodakenetin | Sitogluside | Bergapten), p-Hydroxyphenethyl anisate, Notoptol, Pregnenolone, trans-Ferulic acid, Decuroside V, Bergamottin, 6'-o-(trans-Feruloyl)-nodakenin, Bergaptol-o-beta-glucopyranoside, Demethylfuropinnarin, 4'-Hydroxy-3,5-dimethoxystilbene, Glabra lactone, Angelol

## Efficacy
  Analgesic, Anti-inflammatory

## Classification
  Therapeutic category of drugs in Japan > 5  Crude drugs and Chinese medicine formulations > 51  Crude drugs > 510  Crude drugs > 5100  Crude drugs
  Risk category of Japanese OTC drugs > Second-class OTC drugs > Crude drugs > Notopterygium rhizome
  Risk category of Japanese OTC drugs > Third-class OTC drugs > Crude drugs > Notopterygium rhizome
  Traditional Chinese Medicine in Japan > Crude drugs > Diaphoretic drugs > Diaphoretic drugs pungent in flavor and warm in property
  Crude drugs > Dicot plants: asterids > Apiaceae (carrot family)
  Drugs listed in the Japanese Pharmacopoeia > Crude drugs

## Comment
  Apiaceae (carrot family) Notopterygium rhizome
  Major component: Notopterol
  Therapeutic category: 5100
  Product: D06707<JP>

## Cross-references
  PubChem: 47208358
